perfluorodecanoic acid
Rattus norvegicus, Comparative Toxicogenomics Database, MeSH C036567

Perfluorodecanoic acid results in increased expression of mRNA:
- Cyp4a2, Cyp4a3 (PMID 11752103)
- Dbi (PMID 8499488)

Perfluorodecanoic acid results in increased expression of protein:
- Dbi (PMID 8499488)
- Ech1 (PMID 8160215)
- Nr1i2 (PMID 15826607)

Perfluorodecanoic acid results in decreased activity of protein:
- Hsd3b1 (PMID 36122607)
- Srd5a1 (PMID 38574835)

Perfluorodecanoic acid results in decreased expression of protein:
- Sult1a1, SULT1C1 (PMID 8620580)

Perfluorodecanoic acid results in increased activity of protein:
- Acox1 (PMID 8001245)

Perfluorodecanoic acid binds to protein:
- Alb (PMID 1606626)

Perfluorodecanoic acid results in increased metabolism of protein:
- Hspa5 (PMID 7958552)

Perfluorodecanoic acid results in increased phosphorylation of protein:
- Hspa5 (PMID 7880882)

Interactions in context:
- perfluorodecanoic acid inhibits the reaction [Pregnenolone Carbonitrile results in increased expression of CYP3A23-3A1 protein] (PMID 15826607)
- Dactinomycin inhibits the reaction [perfluorodecanoic acid results in increased expression of NR1I2 protein] (PMID 15826607)
- perfluorodecanoic acid inhibits the reaction [SLC22A8 protein results in increased import of estrone sulfate] (PMID 19915082)
- perfluorodecanoic acid inhibits the reaction [SLCO1A1 protein results in increased import of estradiol-17 beta-glucuronide] (PMID 19915082)
- perfluorodecanoic acid inhibits the reaction [SLCO1A1 protein results in increased uptake of estrone sulfate] (PMID 19616083)
- SLCO1A1 protein results in increased import of perfluorodecanoic acid (PMID 19915082)

Effects on cell and tissue processes:
- Memantine inhibits the reaction [perfluorodecanoic acid results in decreased cell growth], in Cerebellum, Neurons, Cells, Cultured (PMID 30144469)
- perfluorodecanoic acid results in decreased cell growth, in Cerebellum, Neurons, Cells, Cultured (PMID 30144469)
- perfluorodecanoic acid results in decreased cell population proliferation, in Pituitary Gland, Cell Line (PMID 23539207)
- perfluorodecanoic acid results in increased cell population proliferation, in Liver (PMID 8001245)
- perfluorodecanoic acid results in decreased gap junction channel activity, in Liver, Epithelial Cells, Cell Line (PMID 26023933)
- tricyclodecane-9-yl-xanthogenate inhibits the reaction [perfluorodecanoic acid results in decreased gap junction channel activity], in Liver, Epithelial Cells, Cell Line (PMID 26023933)
